compound 16 [PMID: 18945615]
Type: synthetic organic

Targets:
1. aurora kinase A [AURKA] (inhibitor, inhibition; pIC50 7.0; human; PMID 18945615)
2. MAPK activated protein kinase 2 [MAPKAPK2] (inhibitor, inhibition; pIC50 7.3; human; PMID 18945615)
3. MAPK activated protein kinase 5 [MAPKAPK5] (inhibitor, inhibition; pIC50 7.6; human; PMID 18945615)
4. MET proto-oncogene, receptor tyrosine kinase [MET] (inhibitor, inhibition; pIC50 7.1; human; PMID 18945615)